Organism: Korarchaeum cryptofilum (strain OPF8)

Sub-pathway: L-seryl-tRNA(Sec) from L-serine and tRNA(Sec)
Step 1 of 1: Serine--tRNA ligase, gene serS (Kcr_0943), UniProt B1L5G0, EC 6.1.1.11
  tRNA(Ser) + L-serine + ATP = L-seryl-tRNA(Ser) + AMP + diphosphate + H(+) [RHEA:12292]
  tRNA(Sec) + L-serine + ATP = L-seryl-tRNA(Sec) + AMP + diphosphate + H(+) [RHEA:42580]
  Location: Cytoplasm
  Evidence for the pathway: by sequence model

Pathway: selenocysteinyl-tRNA(Sec) biosynthesis (aminoacyl-trna biosynthesis) in Korarchaeum cryptofilum (strain OPF8).
